triflusal
Rattus norvegicus, Comparative Toxicogenomics Database, MeSH C016167

Triflusal results in increased expression of protein:
- Nfkbia (PMID 16421291)

Interactions in context:
- triflusal promotes the reaction [RELA protein binds to NFKBIA protein] (PMID 16421291)
- triflusal inhibits the reaction [Phenylephrine results in increased expression of NPPA protein] (PMID 16421291)
- triflusal inhibits the reaction [Carrageenan results in increased expression of PTGS2 protein] (PMID 10101034)

Effects on cell and tissue processes:
- triflusal inhibits the reaction [Carrageenan results in increased prostaglandin production involved in inflammatory response], in Subcutaneous Tissue (PMID 10101034)
- triflusal inhibits the reaction [Carrageenan results in increased prostaglandin production involved in inflammatory response], in Stomach (PMID 10101034)
- triflusal inhibits the reaction [[Carrageenan results in increased prostaglandin production involved in inflammatory response] which results in increased secretion of Dinoprostone], in Subcutaneous Tissue (PMID 10101034)
- triflusal inhibits the reaction [[Carrageenan results in increased prostaglandin production involved in inflammatory response] which results in increased secretion of Dinoprostone], in Stomach (PMID 10101034)
